Organism: Homo sapiens
Source: iPTMnet

Substrates (phosphorylation sites) (2):
- PDHA2 (pyruvate dehydrogenase E1 subunit alpha 2): S291 (neXtProt); S291 (SIGNOR); S291 (UniProt); PMID 16436377, 14966024
- PDHA1 (pyruvate dehydrogenase E1 subunit alpha 1): S293 (HPRD); S300 (HPRD); S293 (neXtProt); S300 (neXtProt); S300 (SIGNOR); S293 (UniProt); S300 (UniProt); PMID 11485553, 11486000, 12676647, 18212344, 18691976, 18767875, 19415658, 20166139, 17474719

Enzyme: PDK4 (pyruvate dehydrogenase kinase 4)
